2-hydroxyparaconate (cpd31650) in ModelSEED biochemistry

formula C5H5O5, charge -1, mass 145.091; SMILES O=C1CC(O)(C(=O)[O-])CO1; InChIKey VCYINFNRMDFDMP-UHFFFAOYSA-M

MetaCyc CPD-21502

Formed in:
- O2 + Itaconate + Reduced flavin <=> H2O + Flavin + 2-hydroxyparaconate (rxn48503)
Consumed in:
- O2 + 2-hydroxyparaconate => 2 H+ + itatartarate (rxn46272)